hsa-miR-1185-2-3p
Mus musculus, miRTarBase

Content: experimentally tested microRNA to target interactions; genes are those of the organism named

Weak evidence from HITS-CLIP聽, PMID 24038734 (2):
Pxdn, Phka1
